ZNF43: pathway-derived functional interactions
Reactome functional interaction network. Organism: Homo sapiens.

ZNF43 is acted on by [expression control] NFYB.